Relations of Homo sapiens ALDH2 in Comparative Toxicogenomics Database, through Pathway Commons
Pathway Commons computed the links between genes from records about chemicals. Many just mean that two genes share a chemical or a treatment in the cited papers.

ALDH2 catalyses a step that follows the step catalysed by ADH1B [PMID 8512495, 8850269, 9273829, 10631996, 10780266, 10826103 and 12 more]; ADH1C [PMID 8512495, 8850269, 9273829, 10780266, 10826103, 11535626 and 10 more]; ADH4 [PMID 8512495, 8850269, 9273829, 10780266, 10826103, 11535626 and 10 more]; CGA [PMID 8512495, 8850269, 9273829, 10780266, 10826103, 11535626 and 10 more]; CYP2E1 [PMID 8512495, 8627510, 8850269, 9273829, 10631996, 10780266 and 12 more].
ALDH2 catalyses a step that precedes the step catalysed by ABCC4 [PMID 16156793, 17585900]; ADH1B [PMID 10940605, 23220590]; ALDH1A1 [PMID 10940605, 10998257, 18940187, 23220590]; ALDH1B1 [PMID 7779080, 10940605]; ALDH3A1 [PMID 10940605, 18940187]; ALDH9A1 [PMID 10940605, 18940187]; CYP2E1 [PMID 10826103, 10940605].
ALDH2 changes the state of A2M [PMID 23896426, 28212632]; ABCC1 [PMID 15672542, 25263579]; ABLIM1 [PMID 28212632, 28903495]; ACP1 [PMID 28212632, 28903495]; ACTB [PMID 20043646, 25263579]; ACTN1 [PMID 20043646, 25263579]; ACTN4 [PMID 20043646, 25263579]; ADCYAP1R1 [PMID 28212632, 28903495]; ADD1 [PMID 28212632, 28903495]; ADGRB2 [PMID 28212632, 28903495]; ADGRL1 [PMID 28212632, 28903495]; AFF4 [PMID 28212632, 28903495]; AGPAT5 [PMID 28212632, 28903495]; AGT [PMID 20977208, 23896426, 25263579, 26111765, 28212632, 31144504]; AGTPBP1 [PMID 28212632, 28903495]; AKR1C1 [PMID 28212632, 28903495]; AKR1C2 [PMID 28212632, 28903495]; ALB [PMID 23896426, 28212632]; ALCAM [PMID 28212632, 28903495]; ALDH3B1 [PMID 10940605, 20699116, 25263579]; ALDOA [PMID 20043646, 25263579]; AMN1 [PMID 28212632, 28903495]; ANK2 [PMID 28212632, 28903495]; ANK3 [PMID 28212632, 28903495]; ANKRD12 [PMID 28212632, 28903495].
ALDH2 changes the state of ANXA2 [PMID 23896426, 28212632]; AP2A1 [PMID 28212632, 28903495]; AP2B1 [PMID 28212632, 28903495]; APBA2 [PMID 28212632, 28903495]; APCS [PMID 23896426, 28212632]; APLP2 [PMID 28212632, 28903495]; APOA1 [PMID 18778096, 23896426, 25263579, 28212632]; APOA2 [PMID 23896426, 28212632]; APP [PMID 25673500, 28212632, 28903495, 31843630]; ARHGAP1 [PMID 28212632, 28903495]; ARHGEF12 [PMID 28212632, 28903495]; ARL1 [PMID 28212632, 28903495]; ARL5A [PMID 28212632, 28903495]; ARMC8 [PMID 28212632, 28903495]; ATF2 [PMID 28212632, 28903495]; ATP2B4 [PMID 28212632, 28903495]; ATP5F1A [PMID 19374891, 25263579]; ATP5F1C [PMID 28212632, 28903495]; ATXN2 [PMID 28212632, 28903495]; AUTS2 [PMID 28212632, 28903495]; AZGP1 [PMID 23896426, 28212632]; B3GALNT1 [PMID 28212632, 28903495]; BAG6 [PMID 28212632, 28903495]; BBX [PMID 28212632, 28903495]; BCORL1 [PMID 28212632, 28903495].
ALDH2 changes the state of BGLAP [PMID 28212632, 31756223]; BLOC1S6 [PMID 28212632, 28903495]; BTBD10 [PMID 28212632, 28903495]; BTBD8 [PMID 28212632, 28903495]; C3 [PMID 23896426, 28212632]; CA2 [PMID 20043646, 25263579]; CABYR [PMID 28212632, 28903495]; CACHD1 [PMID 28212632, 28903495]; CADM3 [PMID 28212632, 28903495]; CADPS [PMID 28212632, 28903495]; CALML5 [PMID 23896426, 28212632]; CAMK2D [PMID 28212632, 28903495]; CAMK2G [PMID 28212632, 28903495]; CAMLG [PMID 28212632, 28903495]; CAP1 [PMID 20043646, 25263579]; CAPZB [PMID 20043646, 25263579]; CASP14 [PMID 23896426, 28212632]; CASP3 [PMID 10940605, 16322078, 17263905, 21187080, 24825450, 25263579 and 7 more]; CASP9 [PMID 28212632, 29115570]; CBLB [PMID 28212632, 28903495]; CCSER2 [PMID 28212632, 28903495]; CD200 [PMID 28212632, 28903495]; CDC16 [PMID 28212632, 28903495]; CDK2 [PMID 25263579, 26910110]; CEP57 [PMID 28212632, 28903495].
ALDH2 changes the state of CFL1 [PMID 20043646, 25263579]; CHD3 [PMID 28212632, 28903495]; CHID1 [PMID 28212632, 28903495]; CHL1 [PMID 28212632, 28903495]; CHMP3 [PMID 28212632, 28903495]; CHST11 [PMID 28212632, 28903495]; CLASP2 [PMID 28212632, 28903495]; CLIP2 [PMID 28212632, 28903495]; CLSTN1 [PMID 28212632, 28903495]; CLTA [PMID 28212632, 28903495]; CMC2 [PMID 28212632, 28903495]; COA8 [PMID 28212632, 28903495]; COX20 [PMID 28212632, 28903495]; CP [PMID 15703452, 23896426, 28212632]; CRACD [PMID 28212632, 28903495]; CRELD1 [PMID 28212632, 28903495]; CSF2 [PMID 10940605, 14619338]; CSTA [PMID 23896426, 28212632]; CTNND1 [PMID 28212632, 28903495]; CXCL8 [PMID 10940605]; DAAM1 [PMID 28212632, 28903495]; DAPK1 [PMID 28212632, 28903495]; DCD [PMID 23896426, 28212632]; DENND5A [PMID 28212632, 28903495]; DERL1 [PMID 28212632, 28903495].
ALDH2 changes the state of DGUOK [PMID 28212632, 28903495]; DMAC2 [PMID 28212632, 28903495]; DMD [PMID 28212632, 28903495]; DMTN [PMID 28212632, 28903495]; DNAAF9 [PMID 28212632, 28903495]; DPYSL2 [PMID 19374891, 25263579]; DSG1 [PMID 23896426, 28212632]; DSP [PMID 23896426, 28212632]; DST [PMID 28212632, 28903495]; DYNLT3 [PMID 20043646, 25263579]; EBF3 [PMID 28212632, 28903495]; EEF1D [PMID 28212632, 28903495]; EGLN1 [PMID 28212632, 28903495]; EHBP1 [PMID 28212632, 28903495]; ELAVL2 [PMID 28212632, 28903495]; ELOC [PMID 28212632, 28903495]; ENO1 [PMID 19374891, 25263579]; EPB41 [PMID 28212632, 28903495]; EPB41L3 [PMID 28212632, 28903495]; EPS15L1 [PMID 28212632, 28903495]; EXOC7 [PMID 28212632, 28903495]; F2 [PMID 23896426, 28212632]; FABP5 [PMID 23896426, 28212632]; FAM131A [PMID 28212632, 28903495]; FAM171B [PMID 28212632, 28903495].
ALDH2 changes the state of FCHSD2 [PMID 28212632, 28903495]; FER [PMID 28212632, 28903495]; FGFR1OP2 [PMID 28212632, 28903495]; FHL1 [PMID 28212632, 28903495]; FHOD3 [PMID 28212632, 28903495]; FLNA [PMID 28212632, 28903495]; FLOT2 [PMID 28212632, 28903495]; FLVCR1 [PMID 28212632, 28903495]; FNBP1L [PMID 28212632, 28903495]; FNTA [PMID 28212632, 28903495]; G3BP2 [PMID 28212632, 28903495]; GAPDH [PMID 23896426, 28212632]; GC [PMID 23896426, 28212632]; GMFB [PMID 28212632, 28903495]; GNAS [PMID 28212632, 28903495]; GOLGA4 [PMID 28212632, 28903495]; GPM6B [PMID 28212632, 28903495]; GRIA1 [PMID 28212632, 28903495]; GSK3B [PMID 19429258, 28212632, 28903495]; GSTA4 [PMID 15829614, 25263579, 28212632, 28903495]; GSTP1 [PMID 9463521, 18232660, 25263579]; HBB [PMID 23896426, 28212632]; HGSNAT [PMID 28212632, 28903495]; HIKESHI [PMID 28212632, 28903495]; HMGCS1 [PMID 28212632, 28903495].
ALDH2 changes the state of HNRNPC [PMID 28212632, 28903495]; HNRNPD [PMID 28212632, 28903495]; HNRNPM [PMID 28212632, 28903495]; HNRNPR [PMID 28212632, 28903495]; HP [PMID 23896426, 28212632]; HPX [PMID 23896426, 28212632]; HRAS [PMID 28212632, 28903495]; HRG [PMID 23896426, 28212632]; HRNR [PMID 23896426, 28212632]; HSP90AA1 [PMID 18232660, 25263579]; HSPA1A [PMID 18232660, 25263579]; HSPA1L [PMID 18232660, 25263579]; HSPA5 [PMID 18232660, 25263579]; HSPA9 [PMID 18232660, 25263579]; HSPD1 [PMID 18232660, 25263579]; HSPH1 [PMID 28212632, 28903495]; IARS1 [PMID 28212632, 28903495]; IDI1 [PMID 28212632, 28903495]; IGF2BP2 [PMID 28212632, 28903495]; IGH [PMID 23896426, 28212632]; IGHA1 [PMID 23896426, 28212632]; IGHG4 [PMID 23896426, 28212632]; IGHM [PMID 23896426, 28212632]; IGKV3-20 [PMID 23896426, 28212632]; IGKV3D-15 [PMID 23896426, 28212632].
ALDH2 changes the state of IL1B [PMID 19627980, 25263579]; INIP [PMID 28212632, 28903495]; INPP4A [PMID 28212632, 28903495]; ISCU [PMID 28212632, 28903495]; ITIH4 [PMID 23896426, 28212632]; JCHAIN [PMID 23896426, 28212632]; JUP [PMID 23896426, 28212632]; KDM1A [PMID 28212632, 28903495]; KHDRBS3 [PMID 28212632, 28903495]; KIAA1191 [PMID 28212632, 28903495]; KIDINS220 [PMID 28212632, 28903495]; KIF21A [PMID 28212632, 28903495]; KIF2A [PMID 28212632, 28903495]; KIF5C [PMID 28212632, 28903495]; KMT2E [PMID 28212632, 28903495]; KMT5B [PMID 28212632, 28903495]; KNG1 [PMID 23896426, 28212632]; KRT1 [PMID 23896426, 28212632]; KRT10 [PMID 23896426, 28212632]; KRT14 [PMID 23896426, 28212632]; KRT15 [PMID 23896426, 28212632]; KRT16 [PMID 23896426, 28212632]; KRT17 [PMID 23896426, 28212632]; KRT2 [PMID 23896426, 28212632]; KRT5 [PMID 23896426, 28212632].
ALDH2 changes the state of KRT6B [PMID 23896426, 28212632]; KRT6C [PMID 23896426, 28212632]; KRT9 [PMID 23896426, 28212632]; KYAT3 [PMID 28212632, 28903495]; LCORL [PMID 28212632, 28903495]; LHPP [PMID 28212632, 28903495]; LIFR [PMID 28212632, 28903495]; LIMCH1 [PMID 28212632, 28903495]; LRRC27 [PMID 28212632, 28903495]; LRRC59 [PMID 20043646, 25263579]; LRRFIP2 [PMID 28212632, 28903495]; LRRN3 [PMID 28212632, 28903495]; LSS [PMID 28212632, 28903495]; MACIR [PMID 28212632, 28903495]; MAGI1 [PMID 28212632, 28903495]; MAP4 [PMID 28212632, 28903495]; MAP4K4 [PMID 28212632, 28903495]; MARCHF7 [PMID 28212632, 28903495]; MARK3 [PMID 28212632, 28903495]; MARK4 [PMID 28212632, 28903495]; MAST1 [PMID 28212632, 28903495]; MATR3 [PMID 28212632, 28903495]; MAZ [PMID 28212632, 28903495]; MECP2 [PMID 28212632, 28903495]; MED10 [PMID 28212632, 28903495].
ALDH2 changes the state of MED31 [PMID 28212632, 28903495]; MEGF8 [PMID 28212632, 28903495]; METTL26 [PMID 28212632, 28903495]; METTL5 [PMID 28212632, 28903495]; MFF [PMID 28212632, 28903495]; MIR9-1HG [PMID 28212632, 28903495]; MLH1 [PMID 28212632, 28903495]; MME [PMID 25673500, 28212632]; MMP2 [PMID 14672615, 25263579]; MMP24 [PMID 28212632, 28903495]; MOB4 [PMID 28212632, 28903495]; MRPS11 [PMID 28212632, 28903495]; MRPS18C [PMID 28212632, 28903495]; MSI1 [PMID 28212632, 28903495]; MSL1 [PMID 28212632, 28903495]; MTA1 [PMID 28212632, 28903495]; MTDH [PMID 28212632, 28903495]; MTIF3 [PMID 28212632, 28903495]; MXRA7 [PMID 28212632, 28903495]; MYL6 [PMID 28212632, 28903495]; NCDN [PMID 28212632, 28903495]; NCKAP1 [PMID 28212632, 28903495]; NCOA1 [PMID 28212632, 28903495]; NEDD4L [PMID 28212632, 28903495]; NENF [PMID 28212632, 28903495].
ALDH2 changes the state of NEO1 [PMID 28212632, 28903495]; NEPRO [PMID 28212632, 28903495]; NFKB1 [PMID 10799556, 10940605]; NFKB2 [PMID 10799556, 10940605]; NFKBIA [PMID 10799556, 10940605]; NLGN2 [PMID 28212632, 28903495]; NLGN3 [PMID 28212632, 28903495]; NOVA1 [PMID 28212632, 28903495]; NPR2 [PMID 28212632, 28903495]; NRCAM [PMID 28212632, 28903495]; NREP [PMID 28212632, 28903495]; NRXN1 [PMID 28212632, 28903495]; NRXN2 [PMID 28212632, 28903495]; NRXN3 [PMID 28212632, 28903495]; NT5C2 [PMID 28212632, 28903495]; NTRK2 [PMID 28212632, 28903495]; OCRL [PMID 28212632, 28903495]; OLA1 [PMID 28212632, 28903495]; ORC4 [PMID 28212632, 28903495]; ORM1 [PMID 23896426, 28212632]; ORM2 [PMID 23896426, 28212632]; OS9 [PMID 28212632, 28903495]; OSBPL9 [PMID 28212632, 28903495]; OXR1 [PMID 28212632, 28903495]; PAFAH1B1 [PMID 28212632, 28903495].
ALDH2 changes the state of PAPOLA [PMID 28212632, 28903495]; PAQR3 [PMID 28212632, 28903495]; PARP1 [PMID 10940605, 28212632, 29115570, 35158046]; PCM1 [PMID 28212632, 28903495]; PDCD4 [PMID 28212632, 28903495]; PDE9A [PMID 28212632, 28903495]; PDIA3 [PMID 18232660, 25263579]; PHGDH [PMID 20043646, 25263579]; PI4KB [PMID 28212632, 28903495]; PIGX [PMID 28212632, 28903495]; PIN1 [PMID 23231502, 25263579]; PIP [PMID 23896426, 28212632]; PITHD1 [PMID 28212632, 28903495]; PKIA [PMID 28212632, 28903495]; PKM [PMID 25263579, 27978618]; PLGRKT [PMID 28212632, 28903495]; PLXNB2 [PMID 28212632, 28903495]; PNISR [PMID 28212632, 28903495]; POLDIP3 [PMID 28212632, 28903495]; POSTN [PMID 28212632, 28903495]; PPP2R3C [PMID 28212632, 28903495]; PPP2R5C [PMID 28212632, 28903495]; PPP6C [PMID 28212632, 28903495]; PRDX1 [PMID 18232660, 25263579]; PREPL [PMID 28212632, 28903495].
ALDH2 changes the state of PRL [PMID 28212632, 32004626]; PRMT9 [PMID 28212632, 28903495]; PSMA5 [PMID 28212632, 28903495]; PSMB7 [PMID 28212632, 28903495]; PSMD13 [PMID 28212632, 28903495]; PTK2 [PMID 10940605, 11488593, 14722101, 16322078, 16337876, 16814256 and 14 more]; PTPMT1 [PMID 28212632, 28903495]; PTPRF [PMID 28212632, 28903495]; PTS [PMID 28212632, 28903495]; PUF60 [PMID 28212632, 28903495]; PZP [PMID 23896426, 28212632]; R3HDM2 [PMID 28212632, 28903495]; RAB1A [PMID 28212632, 28903495]; RAB30 [PMID 28212632, 28903495]; RAB3GAP1 [PMID 28212632, 28903495]; RAD23B [PMID 28212632, 28903495]; RALGDS [PMID 28212632, 28903495]; RALGPS1 [PMID 28212632, 28903495]; RAN [PMID 28212632, 28903495]; RAP1B [PMID 28212632, 28903495]; RBM12 [PMID 28212632, 28903495]; RBM26 [PMID 28212632, 28903495]; RBM5 [PMID 28212632, 28903495]; RBM6 [PMID 28212632, 28903495]; RELA [PMID 10799556, 10940605].
ALDH2 changes the state of RFX3 [PMID 28212632, 28903495]; RLIG1 [PMID 28212632, 28903495]; RNF146 [PMID 28212632, 28903495]; RNF38 [PMID 28212632, 28903495]; RNMT [PMID 28212632, 28903495]; RPRD2 [PMID 28212632, 28903495]; RPS6KA2 [PMID 28212632, 28903495]; RPS6KL1 [PMID 28212632, 28903495]; RSPRY1 [PMID 28212632, 28903495]; RTN4 [PMID 28212632, 28903495]; RUFY1 [PMID 28212632, 28903495]; RUNX1T1 [PMID 28212632, 28903495]; S100A9 [PMID 23896426, 28212632]; SAMHD1 [PMID 20043646, 25263579]; SAP30BP [PMID 28212632, 28903495]; SAT2 [PMID 28212632, 28903495]; SBF1 [PMID 28212632, 28903495]; SCARB1 [PMID 22442701, 25263579]; SCG3 [PMID 28212632, 28903495]; SDHC [PMID 28212632, 28903495]; SEC31A [PMID 28212632, 28903495]; SELENOP [PMID 23896426, 28212632]; SEMA6A [PMID 28212632, 28903495]; SERBP1 [PMID 20043646, 25263579]; SERPINA1 [PMID 23896426, 28212632].
ALDH2 changes the state of SERPINA3 [PMID 23896426, 28212632]; SERPINB3 [PMID 23896426, 28212632]; SEZ6L [PMID 28212632, 28903495]; SFXN1 [PMID 28212632, 28903495]; SH3KBP1 [PMID 28212632, 28903495]; SHC3 [PMID 28212632, 28903495]; SHKBP1 [PMID 28212632, 28903495]; SIRT3 [PMID 21449565, 25263579]; SKA2 [PMID 28212632, 28903495]; SMIM7 [PMID 28212632, 28903495]; SMPD4 [PMID 28212632, 28903495]; SMR3B [PMID 23896426, 28212632]; SNAP25 [PMID 28212632, 28903495]; SNRPA1 [PMID 28212632, 28903495]; SNW1 [PMID 28212632, 28903495]; SOD2 [PMID 19374891, 25263579]; SPATS2L [PMID 28212632, 28903495]; SPTAN1 [PMID 28212632, 28903495]; SQSTM1 [PMID 28212632, 28903495]; SRP9 [PMID 20043646, 25263579]; SS18L1 [PMID 28212632, 28903495]; ST8SIA2 [PMID 28212632, 28903495]; STARD3NL [PMID 28212632, 28903495]; STAU2 [PMID 28212632, 28903495]; SYNE2 [PMID 28212632, 28903495].
ALDH2 changes the state of TAC1 [PMID 28212632, 28903495]; TACC2 [PMID 28212632, 28903495]; TAF2 [PMID 28212632, 28903495]; TAGLN3 [PMID 28212632, 28903495]; TBC1D7 [PMID 28212632, 28903495]; TCF12 [PMID 28212632, 28903495]; TCP1 [PMID 28212632, 28903495]; TERF1 [PMID 28212632, 28903495]; TF [PMID 15703452, 21792595, 23896426, 28212632]; TIA1 [PMID 28212632, 28903495]; TLR4 [PMID 19627980, 25263579]; TM7SF3 [PMID 28212632, 28903495]; TM9SF3 [PMID 28212632, 28903495]; TMEM14A [PMID 28212632, 28903495]; TMEM263 [PMID 28212632, 28903495]; TMEM9B [PMID 28212632, 28903495]; TMOD2 [PMID 28212632, 28903495]; TNK2 [PMID 28212632, 28903495]; TP53 [PMID 11050162, 25263579]; TPD52L2 [PMID 28212632, 28903495]; TPI1 [PMID 19374891, 25263579]; TRAK2 [PMID 28212632, 28903495]; TRAPPC12 [PMID 28212632, 28903495]; TRIM16 [PMID 28212632, 28903495]; TSC2 [PMID 28212632, 28903495].
ALDH2 changes the state of TSG101 [PMID 28212632, 28903495]; TSPAN5 [PMID 28212632, 28903495]; TTL [PMID 28212632, 28903495]; TUBA1B [PMID 20043646, 25263579]; U2AF1 [PMID 28212632, 28903495]; UBE2B [PMID 28212632, 28903495]; UBE2J2 [PMID 28212632, 28903495]; UBE2K [PMID 28212632, 28903495]; UBE2Q2 [PMID 28212632, 28903495]; UBE2R2 [PMID 28212632, 28903495]; UBE2V1 [PMID 28212632, 28903495]; UBFD1 [PMID 28212632, 28903495]; UPF3A [PMID 28212632, 28903495]; UQCRB [PMID 28212632, 28903495]; USP10 [PMID 28212632, 28903495]; USP12 [PMID 28212632, 28903495]; USP32 [PMID 28212632, 28903495]; VAV2 [PMID 28212632, 28903495]; VCAN [PMID 28212632, 28903495]; VDAC2 [PMID 20043646, 25263579]; VEGFA [PMID 28212632, 28903495]; VIM [PMID 20043646, 25263579]; WIPI2 [PMID 28212632, 28903495]; WNK1 [PMID 28212632, 28903495]; WRAP73 [PMID 28212632, 28903495].
ALDH2 changes the state of YBX1 [PMID 28212632, 28903495]; ZC3H7A [PMID 28212632, 28903495]; ZCCHC17 [PMID 28212632, 28903495]; ZFAND1 [PMID 28212632, 28903495]; ZFAND3 [PMID 28212632, 28903495]; ZFAND5 [PMID 28212632, 28903495]; ZFAND6 [PMID 28212632, 28903495]; ZFYVE27 [PMID 28212632, 28903495]; ZIM2 [PMID 28212632, 28903495]; ZMIZ1 [PMID 28212632, 28903495].
ALDH2 controls consumption of 2,5-dihydroxybenzaldehyde [PMID 11744614]; 3-hydroxybenzaldehyde [PMID 11744614]; 4-hydroxynon-2-enal [PMID 22339434]; 4-nitrophenyl acetate [PMID 21349255]; acetaldehyde [PMID 18196, 4065146, 8512495, 8850269, 9273829, 10631996 and 17 more]; acrolein [PMID 22339434]; all-trans-retinal [PMID 10559215, 11744614]; benzaldehyde [PMID 11744614]; butanal [PMID 11744614]; butane-2,3-diol [PMID 10064379]; chloroacetaldehyde [PMID 23295226]; decanal [PMID 11744614]; ethanol [PMID 10064379, 10826103, 10940605, 29923378]; formaldehyde [PMID 11744614, 19115622, 19822198]; hexanal [PMID 11744614]; malonaldehyde [PMID 22339434]; nitroglycerin [PMID 16051882, 18272654]; propanal [PMID 11744614, 20954713, 21349255, 23295226].
ALDH2 controls expression of BAX [PMID 19429258, 25263579]; BCL2 [PMID 19429258]; CASP8 [PMID 19429258]; HTRA2 [PMID 19429258]; NOL3 [PMID 19429258]; XIAP [PMID 19429258].
ALDH2 controls production of 3',5'-cyclic GMP [PMID 17585900]; 4-hydroxynon-2-enal [PMID 25263579]; acetaldehyde [PMID 10940605]; lead(0) [PMID 28212632].
ALDH2 has its expression controlled by HECTD4 [PMID 35713687]; NFE2L2 [PMID 35227738]; NOG [PMID 27188386].
ALDH2 has its state changed by ALPP [PMID 1495895, 10609638]; APP [PMID 17964426, 22339434]; BGN [PMID 22339434, 35234341]; CP [PMID 12572680, 22339434]; CYP2A6 [PMID 10609638, 10616189]; CYP2C19 [PMID 22339434, 30500380]; CYP3A4 [PMID 22339434, 30500380]; MPO [PMID 22339434, 26262998]; OTUB1 [PMID 22339434, 35234341]; SLC7A11 [PMID 22339434, 35234341]; SMOX [PMID 22339434, 23707493].
ALDH2 is affected by 1,3,5-trimethylbenzene [PMID 33269480]; 17beta-estradiol [PMID 14699072]; 2,3,7,8-tetrachlorodibenzodioxine [PMID 19692669, 20106945, 21632981, 33387578]; 3,3',4,4',5-pentachlorobiphenyl [PMID 19692669]; 4,4'-sulfonyldiphenol [PMID 34186270]; 4-(diethylamino)benzaldehyde; 4-dimethylaminocinnamaldehyde; 4-hydroxynon-2-enal; 5-aza-2'-deoxycytidine [PMID 19194470]; Bisphenol B [PMID 34186270]; CGP 52608 [PMID 28238834]; Ca ++ [PMID 28212632]; Dasatinib [PMID 20579391]; Flavonoids analog [PMID 37167442]; Lactic Acid [PMID 30851411]; N(alpha)-methyl-L-tryptophan [PMID 31054353]; N-(1,3-benzodioxol-5-ylmethyl)-2,6-dichlorobenzamide [PMID 24496638, 25263579, 37142061]; N-acetyl-L-cysteine [PMID 17585900]; NAD [PMID 22339434, 37142061]; Oxadiazon [PMID 30391265]; Resveratrol [PMID 22056336, 23557933]; acetophenone [PMID 10609638]; acrolein; acrylamide [PMID 32763439]; aflatoxin B1 [PMID 27153756].
ALDH2 is affected by all-trans-retinoic acid [PMID 16249480, 20530235, 33167477]; antimycin A [PMID 33512557]; aristolochic acid A [PMID 33212167]; atrazine [PMID 22378314]; azoxystrobin [PMID 33512557]; benzaldehyde [PMID 10609638]; benzaldehydes [PMID 22079344]; benzene [PMID 20036648]; benzo[a]pyrene [PMID 27901495, 32234424]; bisphenol A [PMID 25181051, 29275510, 31601247, 34186270, 35479511, 37567409]; bisphenol F [PMID 34186270]; butanal [PMID 26079696]; carbamazepine [PMID 25979313]; carcinogenic agent [PMID 22269147]; chloral hydrate; chlorpyrifos [PMID 34830855]; cisplatin [PMID 27392435]; cyanamide; cyclophosphamide [PMID 17403535]; cyclosporin A [PMID 20106945, 21163907, 23830897, 25562108, 27989131]; daidzein 7-O-beta-D-glucoside [PMID 21349255]; diazinon [PMID 34830855]; dimethoate [PMID 34830855]; dimethylarsinous acid [PMID 23876855]; disulfiram [PMID 9585485, 11142365, 22079344, 24496638].
ALDH2 is affected by dorsomorphin [PMID 27188386]; enilconazole [PMID 32201337, 34830855]; ethanol [PMID 19778255, 22056336, 22554647, 23200777, 30319688, 35713687 and 1 more]; hydrogen peroxide [PMID 35227738]; hydroquinone [PMID 15452088]; imatinib methanesulfonate [PMID 19208803]; iprodione [PMID 34830855]; ivermectin [PMID 32959892]; lead(0) [PMID 37142061]; m-xylene [PMID 33269480]; magnesium atom [PMID 23295226]; mancozeb [PMID 34830855]; maneb [PMID 34830855]; menadione [PMID 20044591]; molinate [PMID 20954713]; mutagen [PMID 22269147]; nitroglycerin [PMID 15331769, 17092343, 17493633, 17541025, 17585900, 21156756]; paracetamol [PMID 25704631]; phenacyl bromide [PMID 10609638]; picoxystrobin [PMID 33512557]; polyphenol [PMID 19778255]; pyrimidifen [PMID 33512557]; quercetin [PMID 21632981]; rotenone [PMID 33512557]; silibinin [PMID 19778255].
ALDH2 is affected by silicon dioxide [PMID 25895662]; sodium arsenite [PMID 20886546, 23876855, 34032870]; sulforaphane [PMID 31838189, 35227738]; sunitinib [PMID 31533062]; tert-butyl hydroperoxide [PMID 14729362, 15003993, 15336504]; trichostatin A [PMID 24935251, 26272509, 27188386]; valproic acid [PMID 20546886, 23179753, 25979313, 26272509, 27188386, 29501571]; vorinostat [PMID 26272509, 27188386].
ALDH2 is in a complex with RORA.